Organism: Homo sapiens
Source: CORUM
Cell line: liver
Purification: affinity chromatography technology; molecular sieving; ion exchange chromatography
Reference: PMID 6342668

Subunits (2):
- ADH1A (alcohol dehydrogenase 1A (class I), alpha polypeptide): Alcohol dehydrogenase 1A
- ADH1C (alcohol dehydrogenase 1C (class I), gamma polypeptide): Alcohol dehydrogenase 1C

Complex: ADH1A-ADH1C complex
The zinc-dependent medium chain alcohol dehydrogenases are cytosolic, dimeric isoenzymes that catalyze the NAD-(H)-dependent, reversible oxidation of alcohols to their corresponding aldehydes or ketones.
Functions: alcohol dehydrogenase (NAD+) activity
